GH1
Organism: Homo sapiens

Complexes listed under this subunit:
GH1, PRLR [PDB; PDB:1bp3]
GH1, GHR x2 [PDB; PDB:1hwh, PDB:3hhr, PDB:1hwg, PDB:1a22, PDB:1axi, PDB:1kf9]